ADAMTS14 (Homo sapiens): relations recorded in Comparative Toxicogenomics Database
This database curates links between chemicals and genes. Its gene-to-gene pairs are inferred by rule, often only because both genes are linked to the same chemical, so the cited papers may not show a direct effect.

ADAMTS14 is affected by 2,2',5,5'-tetrachlorobiphenyl [PMID 36804509]; 2,3,7,8-tetrachlorodibenzodioxine [PMID 22574217, 32109520]; 2-palmitoylglycerol [PMID 37199045]; Aflatoxin B2 alpha [PMID 30157460]; Arsenic [PMID 25304211]; CGP 52608 [PMID 28238834]; Resveratrol [PMID 23557933]; S-(1,2-dichlorovinyl)-L-cysteine [PMID 35811015]; aflatoxin B1 [PMID 27153756, 30157460]; benzo[a]pyrene [PMID 27901495]; benzo[e]pyrene [PMID 30157460]; bisphenol A [PMID 31601247]; butanal [PMID 26079696]; doxorubicin [PMID 29803840]; fulvestrant [PMID 31601247]; lipopolysaccharide [PMID 35811015]; methapyrilene [PMID 30157460]; mono(2-ethylhexyl) phthalate [PMID 36695872]; propanal [PMID 26079696]; valproic acid [PMID 29154799].
ADAMTS14 is in a complex with RORA.